Curated chemical-gene interactions, Comparative Toxicogenomics Database (part 1 of 2)
Organism: Homo sapiens

The compound binds to protein:
- CHRM1, CHRM2, CHRM3, CHRM4 (PMID 10069518)

The compound results in increased activity of protein:
- CHRM1 (PMID 11527950)
- CHRM3 (PMID 31830555)
- CHRM5 (PMID 31323226)
- CHRNA7 (PMID 10082212)

The compound results in increased secretion of protein:
- CSF2 (PMID 9606035)

Interactions in context:
- the compound inhibits the reaction [ACHE protein results in increased hydrolysis of Acetylthiocholine] (PMID 31247192)
- ACHE protein affects the abundance of the compound (PMID 22542756)
- ACHE protein results in increased hydrolysis of the compound (PMID 18602908, 23047027)
- Atropine inhibits the reaction [[Organophosphorus Compounds results in decreased activity of ACHE protein] which results in increased abundance of the compound] (PMID 20105433)
- [Organophosphorus Compounds results in decreased activity of ACHE protein] which results in increased abundance of the compound (PMID 20105433)
- [ALB protein co-treated with Particulate Matter] results in increased susceptibility to the compound (PMID 30953400)
- ALB protein promotes the reaction [Particulate Matter results in increased susceptibility to the compound] (PMID 30953400)
- GW 501516 inhibits the reaction [APP gene mutant form results in decreased susceptibility to the compound] (PMID 22886847)
- the compound inhibits the reaction [BCHE protein results in increased hydrolysis of benzoylthiocholine] (PMID 31247192)
- the compound inhibits the reaction [Tripelennamine results in decreased activity of BCHE protein] (PMID 236606)
- BCHE protein results in increased degradation of the compound (PMID 16020944)
- the compound binds to and results in increased activity of CHRM1 protein (PMID 10101037, 30102254)
- [the compound results in increased activity of CHRM1 protein] which results in increased abundance of Calcium (PMID 11527950)
- brucine analog affects the reaction [the compound binds to CHRM1 protein] (PMID 10069518)
- brucine promotes the reaction [the compound binds to CHRM1 protein] (PMID 9224827, 9495826)
- brucine promotes the reaction [the compound results in increased activity of CHRM1 protein] (PMID 10101037)
- CHRM1 protein binds to the compound (PMID 9224827)
- Endocannabinoids promotes the reaction [the compound binds to and results in increased activity of CHRM1 protein] (PMID 30102254)
- KT 5720 promotes the reaction [the compound binds to CHRM1 protein] (PMID 10860942)
- Quinuclidinyl Benzilate inhibits the reaction [brucine promotes the reaction [the compound results in increased activity of CHRM1 protein]] (PMID 10101037)
- the compound binds to and results in increased activity of CHRM2 protein (PMID 10101037)
- brucine analog affects the reaction [the compound binds to CHRM2 protein] (PMID 10069518)
- CHRM2 protein binds to the compound (PMID 9224827)
- eburnamonine promotes the reaction [the compound binds to CHRM2 protein] (PMID 9224827)
- N-chloromethylbrucine inhibits the reaction [the compound results in increased activity of CHRM2 protein] (PMID 10101037)
- the compound binds to and results in increased activity of CHRM3 protein (PMID 10101037)
- brucine analog affects the reaction [the compound binds to CHRM3 protein] (PMID 10069518)
- brucine N-oxide promotes the reaction [the compound binds to CHRM3 protein] (PMID 9495826)
- brucine promotes the reaction [the compound binds to CHRM3 protein] (PMID 9224827)
- CHRM3 protein binds to the compound (PMID 9224827)
- N-chloromethylbrucine promotes the reaction [the compound binds to CHRM3 protein] (PMID 9495826)
- N-chloromethylbrucine promotes the reaction [the compound results in increased activity of CHRM3 protein] (PMID 10101037)
- the compound binds to and results in increased activity of CHRM4 protein (PMID 10101037)
- brucine analog affects the reaction [the compound binds to CHRM4 protein] (PMID 10069518)
- brucine N-oxide promotes the reaction [the compound binds to CHRM4 protein] (PMID 9495826)
- brucine N-oxide promotes the reaction [the compound results in increased activity of CHRM4 protein] (PMID 10101037)
- CHRM4 protein binds to the compound (PMID 9224827)
- eburnamonine promotes the reaction [the compound binds to CHRM4 protein] (PMID 9224827)
- [WIN 62577 co-treated with Quinuclidinyl Benzilate] inhibits the reaction [the compound binds to CHRM4 protein] (PMID 16709648)
- Atropine inhibits the reaction [the compound results in increased activity of CHRM5 protein] (PMID 31323226)
- the compound binds to and results in increased activity of [CHRNA1 protein binds to CHRNA1 protein binds to CHRNB1 protein binds to CHRND protein binds to CHRNE protein] (PMID 22461452)
- the compound binds to and results in increased activity of [CHRNA1 protein binds to CHRNA1 protein binds to CHRNB1 protein binds to CHRNG protein binds to CHRND protein] (PMID 22461452)
- the compound results in increased activity of [CHRNA1 protein binds to CHRNB1 protein binds to CHRNE protein binds to CHRND protein] (PMID 16931985)
- 2-xylene inhibits the reaction [the compound results in increased activity of [CHRNA9 protein binds to CHRNA10 protein]] (PMID 18602458)
- 3-xylene inhibits the reaction [the compound results in increased activity of [CHRNA9 protein binds to CHRNA10 protein]] (PMID 18602458)
- 4-xylene inhibits the reaction [the compound results in increased activity of [CHRNA9 protein binds to CHRNA10 protein]] (PMID 18602458)
- the compound results in increased activity of [CHRNA9 protein binds to CHRNA10 protein] (PMID 18602458)
- ethylbenzene inhibits the reaction [the compound results in increased activity of [CHRNA9 protein binds to CHRNA10 protein]] (PMID 18602458)
- 1-Butanol affects the reaction [the compound promotes the reaction [[CHRNA2 protein binds to CHRNB4 protein] which results in increased transport of Barium]] (PMID 11821649)
- 1-Propanol promotes the reaction [the compound promotes the reaction [[CHRNA2 protein binds to CHRNB4 protein] which results in increased transport of Barium]] (PMID 11821649)
- 2-butanol affects the reaction [the compound promotes the reaction [[CHRNA2 protein binds to CHRNB4 protein] which results in increased transport of Barium]] (PMID 11821649)
- 2-Propanol promotes the reaction [the compound promotes the reaction [[CHRNA2 protein binds to CHRNB4 protein] which results in increased transport of Barium]] (PMID 11821649)
- the compound promotes the reaction [[CHRNA2 protein binds to CHRNB4 protein] which results in increased transport of Barium] (PMID 11821649)
- the compound results in increased activity of [CHRNB4 protein binds to CHRNA2 protein] (PMID 9454827)
- CHRNA2 gene mutant form affects the susceptibility to the compound (PMID 19383498)
- crotonyl alcohol inhibits the reaction [the compound promotes the reaction [[CHRNA2 protein binds to CHRNB4 protein] which results in increased transport of Barium]] (PMID 11821649)
- isobutyl alcohol affects the reaction [the compound promotes the reaction [[CHRNA2 protein binds to CHRNB4 protein] which results in increased transport of Barium]] (PMID 11821649)
- n-pentanol inhibits the reaction [the compound promotes the reaction [[CHRNA2 protein binds to CHRNB4 protein] which results in increased transport of Barium]] (PMID 11821649)
- tert-Butyl Alcohol inhibits the reaction [the compound promotes the reaction [[CHRNA2 protein binds to CHRNB4 protein] which results in increased transport of Barium]] (PMID 11821649)
- 4-nonylphenol inhibits the reaction [the compound affects the activity of [CHRNA3 protein binds to CHRNB4 protein]] (PMID 11711029)
- 4-nonylphenol promotes the reaction [Tamoxifen inhibits the reaction [the compound affects the activity of [CHRNA3 protein binds to CHRNB4 protein]]] (PMID 11711029)
- 4-octylphenol inhibits the reaction [the compound affects the activity of [CHRNA3 protein binds to CHRNB4 protein]] (PMID 11711029)
- the compound results in increased activity of [CHRNA3 protein binds to CHRNB2 protein] (PMID 15885267, 16931985, 39914504)
- the compound results in increased activity of [CHRNA3 protein binds to CHRNB4 protein] (PMID 16931985, 34628512, 39914504)
- the compound results in increased activity of [CHRNB4 protein binds to CHRNA3 protein] (PMID 9454827)
- Atracurium inhibits the reaction [the compound results in increased activity of [CHRNA3 protein binds to CHRNB2 protein]] (PMID 16931985)
- Atracurium inhibits the reaction [the compound results in increased activity of [CHRNA3 protein binds to CHRNB4 protein]] (PMID 16931985)
- bisphenol A inhibits the reaction [the compound affects the activity of [CHRNA3 protein binds to CHRNB4 protein]] (PMID 11711029)
- bisphenol A promotes the reaction [Tamoxifen inhibits the reaction [the compound affects the activity of [CHRNA3 protein binds to CHRNB4 protein]]] (PMID 11711029)
- celastrol inhibits the reaction [the compound results in increased activity of [CHRNA3 protein binds to CHRNB2 protein]] (PMID 39914504)
- celastrol inhibits the reaction [the compound results in increased activity of [CHRNA3 protein binds to CHRNB4 protein]] (PMID 39914504)
- cisatracurium inhibits the reaction [the compound results in increased activity of [CHRNA3 protein binds to CHRNB2 protein]] (PMID 16931985)
- cisatracurium inhibits the reaction [the compound results in increased activity of [CHRNA3 protein binds to CHRNB4 protein]] (PMID 16931985)
- Diethylstilbestrol inhibits the reaction [the compound affects the activity of [CHRNA3 protein binds to CHRNB4 protein]] (PMID 11711029)
- Diethylstilbestrol promotes the reaction [Tamoxifen inhibits the reaction [the compound affects the activity of [CHRNA3 protein binds to CHRNB4 protein]]] (PMID 11711029)
- Estradiol inhibits the reaction [the compound affects the activity of [CHRNA3 protein binds to CHRNB4 protein]] (PMID 11711029)
- Estradiol promotes the reaction [Tamoxifen inhibits the reaction [the compound affects the activity of [CHRNA3 protein binds to CHRNB4 protein]]] (PMID 11711029)
- Ethinyl Estradiol inhibits the reaction [the compound affects the activity of [CHRNA3 protein binds to CHRNB4 protein]] (PMID 11711029)
- Ethinyl Estradiol inhibits the reaction [Tamoxifen inhibits the reaction [the compound affects the activity of [CHRNA3 protein binds to CHRNB4 protein]]] (PMID 11711029)
- Mivacurium inhibits the reaction [the compound results in increased activity of [CHRNA3 protein binds to CHRNB2 protein]] (PMID 16931985)
- Mivacurium inhibits the reaction [the compound results in increased activity of [CHRNA3 protein binds to CHRNB4 protein]] (PMID 16931985)
- Pancuronium inhibits the reaction [the compound results in increased activity of [CHRNA3 protein binds to CHRNB2 protein]] (PMID 16931985)
- Pancuronium inhibits the reaction [the compound results in increased activity of [CHRNA3 protein binds to CHRNB4 protein]] (PMID 16931985)
- Rocuronium inhibits the reaction [the compound results in increased activity of [CHRNA3 protein binds to CHRNB2 protein]] (PMID 16931985)
- Rocuronium inhibits the reaction [the compound results in increased activity of [CHRNA3 protein binds to CHRNB4 protein]] (PMID 16931985)
- Tamoxifen inhibits the reaction [the compound affects the activity of [CHRNA3 protein binds to CHRNB4 protein]] (PMID 11711029)
- Tetrachloroethylene inhibits the reaction [the compound results in increased activity of [CHRNA3 protein binds to CHRNB2 protein]] (PMID 15885267)
- Toluene inhibits the reaction [the compound results in increased activity of [CHRNA3 protein binds to CHRNB2 protein]] (PMID 15885267)
- triptolide inhibits the reaction [the compound results in increased activity of [CHRNA3 protein binds to CHRNB2 protein]] (PMID 39914504)
- triptolide inhibits the reaction [the compound results in increased activity of [CHRNA3 protein binds to CHRNB4 protein]] (PMID 39914504)
- Tubocurarine inhibits the reaction [the compound results in increased activity of [CHRNA3 protein binds to CHRNB2 protein]] (PMID 16931985)
- Tubocurarine inhibits the reaction [the compound results in increased activity of [CHRNA3 protein binds to CHRNB4 protein]] (PMID 16931985)
- Vecuronium Bromide inhibits the reaction [the compound results in increased activity of [CHRNA3 protein binds to CHRNB2 protein]] (PMID 16931985)
- Vecuronium Bromide inhibits the reaction [the compound results in increased activity of [CHRNA3 protein binds to CHRNB4 protein]] (PMID 16931985)
- 1-Butanol affects the reaction [the compound results in increased activity of [CHRNA4 protein binds to CHRNB2 protein]] (PMID 12604691)
- 2,4,2',4'-tetrachlorobiphenyl inhibits the reaction [the compound results in increased activity of [CHRNA4 protein binds to CHRNB2 protein]] (PMID 20861069)
- [3,5-dibromo-2-(2,4-dibromophenoxy)phenol co-treated with 2,4,2',4'-tetrachlorobiphenyl] inhibits the reaction [the compound results in increased activity of [CHRNA4 protein binds to CHRNB2 protein]] (PMID 20861069)
- 3,5-dibromo-2-(2,4-dibromophenoxy)phenol inhibits the reaction [the compound results in increased activity of [CHRNA4 protein binds to CHRNB2 protein]] (PMID 20861069)
- 4-nonylphenol inhibits the reaction [the compound affects the activity of [CHRNA4 protein binds to CHRNB2 protein]] (PMID 11711029)
- 4-octylphenol inhibits the reaction [the compound affects the activity of [CHRNA4 protein binds to CHRNB2 protein]] (PMID 11711029)
- the compound affects the activity of [CHRNA4 protein binds to CHRNB2 protein] (PMID 15733544)
- the compound inhibits the reaction [epibatidine binds to [CHRNA4 protein binds to CHRNB2 protein]] (PMID 14645658)
- the compound results in increased activity of [CHRNA4 protein binds to CHRNB2 protein] (PMID 12604691, 14645658, 15885267)
- the compound results in increased activity of [CHRNA4 protein binds to CHRNB4 protein] (PMID 39914504)
- the compound results in increased activity of [CHRNA4 protein co-treated with CHRNB2 protein] (PMID 20132834, 22750351)
- the compound results in increased activity of [CHRNB4 protein binds to CHRNA4 protein] (PMID 9454827)
- Aluminum Hydroxide inhibits the reaction [the compound results in increased activity of [CHRNA4 protein co-treated with CHRNB2 protein]] (PMID 22750351)
- antimony trioxide inhibits the reaction [the compound results in increased activity of [CHRNA4 protein co-treated with CHRNB2 protein]] (PMID 22750351)
- Atracurium inhibits the reaction [the compound results in increased activity of [CHRNA4 protein binds to CHRNB2 protein]] (PMID 16931985)
- Atropine promotes the reaction [the compound affects the activity of [CHRNA4 protein binds to CHRNB2 protein]] (PMID 15733544)
- Bentonite inhibits the reaction [the compound results in increased activity of [CHRNA4 protein co-treated with CHRNB2 protein]] (PMID 22750351)
- bisphenol A inhibits the reaction [the compound affects the activity of [CHRNA4 protein binds to CHRNB2 protein]] (PMID 11711029)
- cisatracurium inhibits the reaction [the compound results in increased activity of [CHRNA4 protein binds to CHRNB2 protein]] (PMID 16931985)
- clothianidin promotes the reaction [the compound results in increased activity of [CHRNA4 protein binds to CHRNB2 protein]] (PMID 21538459)
- decabromobiphenyl ether inhibits the reaction [the compound results in increased activity of [CHRNA4 protein co-treated with CHRNB2 protein]] (PMID 22750351)
- desformylflustrabromine promotes the reaction [the compound results in increased activity of [CHRNA4 protein binds to CHRNB2 protein]] (PMID 21905680)
- Dichlorvos inhibits the reaction [the compound affects the activity of [CHRNA4 protein binds to CHRNB2 protein]] (PMID 15733544)
- Diethylstilbestrol inhibits the reaction [the compound affects the activity of [CHRNA4 protein binds to CHRNB2 protein]] (PMID 11711029)
- [Estradiol co-treated with the compound] results in increased activity of [CHRNA4 protein binds to CHRNB2 protein] (PMID 11517245)
- [Ethinyl Estradiol co-treated with the compound] results in increased activity of [CHRNA4 protein binds to CHRNB2 protein] (PMID 11517245)
- Ethinyl Estradiol promotes the reaction [the compound affects the activity of [CHRNA4 protein binds to CHRNB2 protein]] (PMID 11711029)
- Fire Trol 934 inhibits the reaction [the compound results in increased activity of [CHRNA4 protein co-treated with CHRNB2 protein]] (PMID 22750351)
- Flame Retardants inhibits the reaction [the compound results in increased activity of [CHRNA4 protein binds to CHRNB2 protein]] (PMID 22547355)
- Flame Retardants inhibits the reaction [the compound results in increased activity of [CHRNA4 protein co-treated with CHRNB2 protein]] (PMID 22750351)
- Galantamine inhibits the reaction [the compound affects the activity of [CHRNA4 protein binds to CHRNB2 protein]] (PMID 15733544)
- imidacloprid inhibits the reaction [the compound results in increased activity of [CHRNA4 protein binds to CHRNB2 protein]] (PMID 21538459)

Compound: Acetylcholine (MeSH D000109)
